botulinum toxin type C
organism not stated, Comparative Toxicogenomics Database, MeSH C096324

Botulinum toxin type C results in increased cleavage of protein:
- SNAP25 (PMID 26615023)
